Caption: (A) Overview of affected metabolic pathways from a N. ceranae infection that have been determined from previous transcriptomic and proteomic analysis[, , ] and additional new pathways affected suggested by significant differences in metabolite relative abundances from the exposomic analysis. TCA represents The Citric Acid Cycle while the ETC represents the Electron Transport Chain. (B) Location of the 14 significantly higher or lower relative abundance compounds mapped onto 9 corresponding Apis mellifera metabolic pathways using the KEGG database. Compounds with significantly lower relative abundances are denoted with a red dot while chemicals with significantly higher abundances are denoted with a green dot. The pathways potentially affected are shown with different colors and their immediate connections revealed by comparing uninfected and uninfected hives are marked in red. Each color denotes a different metabolic pathway that contains a corresponding label. Other chemical names in the pathways are not labeled and less connected metabolic pathways have been removed for clarity. Grey boxes represent metabolic pathways not directly linked to a change in metabolite relative abundance in N. ceranae infected hives. (C) The difference of the means in fold changes (log 2) for the significant 14 chemical relative abundances identified between N. ceranae infected and uninfected hives corresponding to the nine KEGG pathways shown in Fig 2B. Error bars represent standard deviation of the difference between N. ceranae uninfected and infected chemical abundances.
Paper: Honey bee (Apis mellifera) exposomes and dysregulated metabolic pathways associated with Nosema ceranae infection. Robert L. Broadrup, et al. PLoS One. 2019;14(3):e0213249. PMC6405199, F2
Pathway figure: Honey bee (Apis mellifera) exposomes and dysregulated metabolic pathways associated with Nosema ceranae infection
